Organism: Mus musculus
Specific function: Putative adhesion molecule that mediates sialic-acid dependent binding to cells. Preferentially binds to alpha-2,3-linked sialic acid. The sialic acid recognition site may be masked by cis interactions with sialic acids on the same cell surface.
Domains: I-set (PF07679), V-set (PF07686)

## Gene Ontology
Biological process: regulation of endocytosis; cell adhesion
Cellular component: lysosome; integral to membrane; plasma membrane
Molecular function: monosaccharide binding; sialic acid binding

## References
PMID 11579105

Protein: Sialic acid-binding Ig-like lectin 5 (gene SIGLEC5, UniProt Q920G3, HMDBP14237); also called Siglec-5, Sialic acid-binding Ig-like lectin F, Siglec-F, mSiglec-F